LPS/TLR4 engagement promotes AMPK dephosphorylation and decreased kinase activity in peritoneal macrophages
Frontline Science: D1 dopaminergic receptor signaling activates the AMPK-bioenergetic pathway in macrophages and alveolar epithelial cells and reduces endotoxin-induced ALI. Nathaniel B. Bone, et al. J Leukoc Biol. 2017 Feb;101(2):357-365. PMC5235905, F9

(A) In turn, stimulation of dopaminergic D1R signaling with dopamine or fenoldopam followed by PLC activation prevented LPS-mediated dephosphorylation of AMPK. (B) Stimulation of D1R with fenoldopam and subsequent activation of AMPK diminished the adverse paracrine signaling from IL-1β–treated AECs and, therefore, prevented macrophage proinflammatory activation and reduced the severity of LPS-induced ALI.

Possible Homo sapiens genes, matched automatically to the figure's text: TLR4, MYD88, IL1B
